CMP-3-deoxy-D-manno-octulosonate biosynthesis in Helicobacter pylori (strain DSM 105292 / G27)

Class: Nucleotide-sugar biosynthesis

Sub-pathway: CMP-3-deoxy-D-manno-octulosonate from 3-deoxy-D-manno-octulosonate and CTP
Step 1 of 1: 3-deoxy-manno-octulosonate cytidylyltransferase, gene kdsB (HPG27_210), UniProt B5Z9Z7, EC 2.7.7.38
  3-deoxy-alpha-D-manno-oct-2-ulosonate + CTP = CMP-3-deoxy-beta-D-manno-octulosonate + diphosphate [RHEA:23448]
  Location: Cytoplasm
  Function: Activates KDO (a required 8-carbon sugar) for incorporation into bacterial lipopolysaccharide in Gram-negative bacteria.
  Evidence for the pathway: by sequence model
